FOXA2 (Homo sapiens): relations recorded in Comparative Toxicogenomics Database
Gene-to-gene relations here were derived automatically, often by joining two papers through a shared chemical. They need not mean that one gene acts on the other.

FOXA2 has its expression controlled by NOG [PMID 27188386]; TGFB1 [PMID 30165855].
FOXA2 is affected by 17beta-estradiol [PMID 23184660, 30165855]; CGP 52608 [PMID 28238834]; Copper [PMID 20971185]; N-methyl-N-nitrosourea [PMID 27221058]; Resveratrol [PMID 20878097]; UNC1999 [PMID 36321828]; Vitamin E [PMID 16490937]; Zinc deficiency [PMID 12107072]; aflatoxin B1 [PMID 27153756]; all-trans-retinoic acid [PMID 21934132, 31600526, 34742744]; arsenite(3-) [PMID 23974009]; baicalin [PMID 32687838]; benzo[a]pyrene [PMID 21714911, 26238291, 27221058, 27901495, 30659931, 32234424 and 1 more]; bisphenol F [PMID 30951980, 33476716]; butan-1-ol [PMID 29432896]; cadmium atom [PMID 36321828]; caffeine [PMID 35688186]; carbamazepine [PMID 22634333, 25979313]; cyclosporin A [PMID 20106945, 25562108]; cylindrospermopsin [PMID 24921660, 30500929]; dexamethasone [PMID 34742744]; dimethyl sulfoxide [PMID 22105179]; dorsomorphin [PMID 27188386]; estriol [PMID 23184660]; geraniol [PMID 27683099].
FOXA2 is affected by lead(0) [PMID 37467947]; methylmercury chloride [PMID 34328791]; nitrofen [PMID 16490937, 31843527]; paracetamol [PMID 21420995, 29067470]; phenylmercury acetate [PMID 26272509, 27188386]; raloxifene hydrochloride [PMID 23184660]; reactive oxygen species [PMID 25800948]; silicon dioxide [PMID 25895662]; sodium arsenite [PMID 19615344, 20308225, 37682722]; sodium dodecyl sulfate [PMID 31734321]; urethane [PMID 28818685]; valproic acid [PMID 23179753, 25979313, 27188386, 27237783, 29154799, 34742744]; zinc dichloride [PMID 21540303].
FOXA2 is in a complex with RORA.